Automatic matches of the figure's words to Homo sapiens gene names (unchecked): EGFR, AKT1, AKT2, BOC

Caption: a (i) First, we compute activities scores for 11 pathways from gene expression of cancer cell lines. It consists in multiplying the transcriptomics data by a loading matrix using PROGENy. (ii) We then use the Macau algorithm to predict multiple drugs’ responses simultaneously by uncovering the common (latent) features that can benefit each individual learning task. We use as input features (side information) the PROGENy pathway scores) for the cell lines and the nominal target for the drugs. Each side information matrix is transformed into a matrix of L latent dimensions by a link matrix. Drug response is then computed by a matrix multiplication of the two latent matrices. (iii) Concurrently to drug response prediction, we derive the interactions between drug features (targets) and cell line features (pathway activity), by multiplying the two link matrices. An association between protein X and pathway Y means that activation of pathway Y correlates with drug sensitivity when targeting protein X. In case of causality, we can say that activation of pathway Y confers sensitivity to any drug targeting protein X. The approach behind steps (i–iii) is described in detail in Yang et al. (iv) These interactions allow us to define the functional similarity between two target proteins. In this example of breast tissue, the functional similarity between proteins EGFR and AKT1 is the correlation of their interaction values with the 11 PROGENy pathways. As the final step of the synergy prediction workflow, the derived target functional similarity informs us about the likelihood of synergy. (v) We use the Target functional similarity metric for compound prioritization. b For synergy stratification workflow, we start with target pairs already known to be synergistic. The value of the functional similarity between the target proteins reflects different synergy mechanisms. If the similarity is close to 1, synergy occurs by targeting the same signaling pathways. A similarity close to −1 suggests a synergy induced by compensation of escape mechanism. We build specific synergy models for each case to predict synergy scores of cancer cell lines. Long arrows denote transition to a new step and short arrows indicate direction of matrix multiplications.
Paper: Stratification and prediction of drug synergy based on target functional similarity. Mi Yang, et al. NPJ Syst Biol Appl. 2020;6:16. PMC7265486, F1
Pathway figure: Stratification and prediction of drug synergy based on target functional similarity
